# Methionyl glutamyl tRNA synthetase complex
Organism: Saccharomyces cerevisiae S288C
Complex Portal accession: CPX-1947
Also called: Arc1p-aminoacyl-tRNA synthetase complex: Arc1-Gus1-Mes1; Arc1-GluRS-MetRS; G4P1-SYEC-SYMC complex
Assembly: Heteropentamer

Catalyzes the aminoacylation of tRNAs by their cognate amino acid. Arc1p makes contact with MetRS and GluRS through its amino-terminal domain, while its carboxy-terminal contains a tRNA-binding domain. As a result of the formation of this complex, cognate tRNAs are bound with high affinity and aminoacylation efficiency is increased.

Properties: The ternary complex of MetRS and GluRS with ARC1has an extended star-like shape, implying possible flexibility of the complex. Formation of the pentameric complex results in a significant comaction of this structure, believed to be due to the interactions of negatively charged tRNA backbones with the positively charged tRNA-binding domains of the synthetases. ARC1 appears to act as an intermolecular bridge between tRNA and the synthetases, bringing the reaction partners in close contact and, probably, orienting the tRNA so that the identity elements in the anticodon loop and the amino acid acceptor helix are correctly presented to the enzyme

Gene Ontology: methionyl-tRNA aminoacylation (GO:0006431); methionyl glutamyl tRNA synthetase complex (GO:0017102); glutamate-tRNA ligase activity (GO:0004818); methionine-tRNA ligase activity (GO:0004825); ATP binding (GO:0005524); glutamyl-tRNA aminoacylation (GO:0006424)

Components:
tRNA(Met) (CHEBI:29173), 1 copy
tRNA(Glu) (CHEBI:29175), 1 copy
MES1 (Methionine--tRNA ligase, cytoplasmic, UniProt P00958), 1 copy
GUS1 (Glutamate--tRNA ligase, cytoplasmic, UniProt P46655), 1 copy
ARC1 (tRNA-aminoacylation cofactor ARC1, UniProt P46672), 1 copy

EC: 6.1.1.17, 6.1.1.10
PDB structures: 2hrk, 2hsm
Evidence: physical interaction evidence used in manual assertion (ECO:0000353); intact:EBI-6555962